Cellodextrins (cpd26683) in ModelSEED biochemistry

formula C24H40O19R2, charge 0; SMILES *[C@H]1[C@H](O)[C@@H](O)[C@H](O[C@H]2[C@H](O)[C@@H](O)[C@H](O[C@H]3[C@H](O)[C@@H](O)[C@H](O[C@H]4[C@H](O)[C@@H](O)[C@H](*)O[C@@H]4CO)O[C@@H]3CO)O[C@@H]2CO)O[C@@H]1CO

Synonyms: a cellodextrin

MetaCyc Cellodextrins

Formed in:
- CELLULOSE <=> Cellodextrins (rxn23764, EC 3.2.1.4)
- H2O + CELLULOSE <=> 2 Cellodextrins (rxn41814, EC 3.2.1.4)
- O2 + CELLULOSE + Cytochromes-B-Reduced <=> H2O + Cellodextrins + FERRICYTOCHROME-B5 + 4-Dehydro-Cellulose (rxn43461, EC 1.14.99.56)
- O2 + CELLULOSE + Cytochromes-B-Reduced <=> H2O + Cellodextrins + FERRICYTOCHROME-B5 + Cellulose-D-glucono-1-5-lactone (rxn47915, EC 1.14.99.54)
Consumed in:
- H2O + Cellodextrins <=> beta-Cellobiose (rxn18004, EC 3.2.1.91)
- Phosphate + Cellodextrins <=> Glucose-1-phosphate + 1-4-beta-D-Glucan (rxn19279, EC 2.4.1.49)
- H2O + Cellodextrins <=> 2 beta-Cellobiose (rxn45962, EC 3.2.1.176, 3.2.1.91)